MNXR131755: dipeptidyl-peptidase IV

Reaction: 4-Methoxy-2-naphthylamine (MNXM164306) + glycyl-L-proline (MNXM727167) = Gly-Pro-4-methoxy-2-naphthylamide (MNXM167851) + H2O (WATER)
Not balanced or not checked.
Compounds:
- 4-Methoxy-2-naphthylamine (MNXM164306; sabiorkM:28377), C11H11NO, charge 0, SMILES COC1=CC(N)=CC2=CC=CC=C21
- glycyl-L-proline (MNXM727167; chebi:73779), C7H12N2O3, charge 0, SMILES [NH3+]CC(=O)N1CCC[C@H]1C(=O)[O-]
- Gly-Pro-4-methoxy-2-naphthylamide (MNXM167851; sabiorkM:28378)
- H2O (WATER; mnx:WATER), H2O, charge 0, SMILES [H]O[H]
EC numbers: 3.4.14.5 (dipeptidyl-peptidase IV)

The same reaction in each source database:
- SABIO-RK 13106: H2O + Gly-Pro-4-methoxy-2-naphthylamide = Gly-Pro + 4-Methoxy-2-naphthylamine
